Phenylalanine, tyrosine, and tryptophan biosynthesis (aromatic amino acids) in an organism that the file does not name
Subsystem of OptFlux repository model iFF708, a genome-scale metabolic model of an organism that the file does not name. It holds 52 reactions.

reaction | equation | compartment | EC | gene rule | PMID
Peroxisomal catalase A | 2 hydrogen peroxide -> oxygen | cytosol | - | - | -
Diamine transaminase | spermidine + acetyl-CoA -> coenzyme A + N1-acetylspermidine | cytosol | - | - | -
Polyamine oxidase | N1-acetylspermidine + oxygen -> hydrogen peroxide + N-acetylputrescine + 3-aminopropanal | cytosol | - | - | -
Polyamine oxidase | N-acetylputrescine + oxygen -> hydrogen peroxide + 4-aminobutanal + 3-aminopropanal | cytosol | - | - | -
Phospho-2-keto-3-deoxyheptonate aldolase | phosphoenolpyruvate + D-erythrose 4-phosphate -> 2-dehydro-3-deoxy-D-arabino-heptonate 7-phosphate + phosphate | cytosol | - | - | -
3-dehydroquinate synthase | 2-dehydro-3-deoxy-D-arabino-heptonate 7-phosphate -> 3-dehydroquinate + phosphate | cytosol | - | - | -
3-dehydroquinate dehydratase | 3-dehydroquinate -> 3-dehydroshikimate | cytosol | - | - | -
Shikimate dehydrogenase | NADPH + 3-dehydroshikimate -> shikimate + NADP(+) | cytosol | - | - | -
Prephenate dehydrogenase [NADP+] | prephenate + NADP(+) -> 3-(4-hydroxyphenyl)pyruvate + NADPH + CO2 | cytosol | - | - | -
Aspartate aminotransferase, mitochondrial | 3-(4-hydroxyphenyl)pyruvate + L-glutamate <-> L-tyrosine + 2-oxoglutarate | cytosol | - | - | -
Aspartate aminotransferase, cytoplasmic | 3-(4-hydroxyphenyl)pyruvate + L-glutamate <-> L-tyrosine + 2-oxoglutarate | cytosol | - | - | -
Aromatic amino acid aminotransferase 2 | L-glutamate + phenylpyruvate <-> L-phenylalanine + 2-oxoglutarate | cytosol | - | - | -
Aromatic amino acid aminotransferase 1 | 3-(4-hydroxyphenyl)pyruvate + L-glutamate -> L-tyrosine + 2-oxoglutarate | cytosol | - | - | -
4-hydroxyphenylpyruvate dioxygenase | 3-(4-hydroxyphenyl)pyruvate + oxygen -> homogentisate + CO2 | cytosol | - | - | -
Homogentisate 1,2-dioxygenase | homogentisate + oxygen -> 4-maleylacetoacetate | cytosol | - | - | -
Maleyl-acetoacetate isomerase | 4-maleylacetoacetate -> 4-fumarylacetoacetate | cytosol | - | - | -
Fumarylacetoacetase | 4-fumarylacetoacetate -> acetoacetate + fumarate | cytosol | - | - | -
Aromatic amino acid aminotransferase 2 | 3-(4-hydroxyphenyl)pyruvate + L-glutamate -> L-tyrosine + 2-oxoglutarate | cytosol | - | - | -
Magnesium-activated aldehyde dehydrogenase, cytosolic | acetaldehyde + NADP(+) -> NADPH + acetate | cytosol | - | - | -
Shikimate kinase | ATP + shikimate -> ADP + shikimate 3-phosphate | cytosol | - | - | -
3-phosphoshikimate 1-carboxyvinyltransferase | shikimate 3-phosphate + phosphoenolpyruvate -> 5-O-(1-carboxyvinyl)-3-phosphoshikimate + phosphate | cytosol | - | - | -
Chorismate synthase | 5-O-(1-carboxyvinyl)-3-phosphoshikimate -> phosphate + chorismate | cytosol | - | - | -
Anthranilate synthase component 2 | chorismate -> 4-hydroxybenzoate + pyruvate | cytosol | - | - | -
Chorismate mutase | chorismate -> prephenate | cytosol | - | - | -
Prephenate dehydratase | prephenate -> phenylpyruvate + CO2 | cytosol | - | - | -
Prephanate dehydrogenase | NAD(+) + prephenate -> 3-(4-hydroxyphenyl)pyruvate + NADH + CO2 | cytosol | - | - | -
Glutamine amidotransferase | L-glutamine + chorismate -> L-glutamate + anthranilate + pyruvate | cytosol | - | - | -
Anthranilate phosphoribosyltransferase | 5-phospho-alpha-D-ribose 1-diphosphate + anthranilate -> diphosphate + N-(5-phospho-D-ribosyl)anthranilate | cytosol | - | - | -
N-(5'-phosphoribosyl)anthranilate isomerase | N-(5-phospho-D-ribosyl)anthranilate -> 1-(2-carboxyphenylamino)-1-deoxy-D-ribulose 5-phosphate | cytosol | - | - | -
Indole-3-glycerol phosphate synthase | 1-(2-carboxyphenylamino)-1-deoxy-D-ribulose 5-phosphate -> 1-(indol-3-yl)glycerol 3-phosphate + CO2 | cytosol | - | - | -
Tryptophan synthase | L-serine + 1-(indol-3-yl)glycerol 3-phosphate -> L-tryptophan + D-glyceraldehyde 3-phosphate | cytosol | - | - | -
Indoleamine 2,3-dioxygenase family protein | L-tryptophan + oxygen -> L-formylkynurenine | cytosol | - | - | -
Kynurenine formamidase | L-formylkynurenine -> formate + L-kynurenine | cytosol | - | - | -
Kynurenine 3-monooxygenase | NADPH + L-kynurenine + oxygen -> 3-hydroxykynurenine + NADP(+) | cytosol | - | - | -
Kynureninase | 3-hydroxykynurenine -> L-alanine + 3-hydroxyanthranilate | cytosol | - | - | -
3-hydroxyanthranilate 3,4-dioxygenase | oxygen + 3-hydroxyanthranilate -> 2-amino-3-carboxymuconate semialdehyde | cytosol | - | - | -
Picolinic acid decarboxylase | 2-amino-3-carboxymuconate semialdehyde -> 2-aminomuconic 6-semialdehyde + CO2 | cytosol | - | - | -
Hypothetical enzyme | 2-aminomuconic 6-semialdehyde + NAD(+) -> 2-aminomuconate + NADH | cytosol | - | - | -
Hypothetical enzyme | NADPH + 2-aminomuconate -> 2-oxoadipate + NH3 + NADP(+) | cytosol | - | - | -
Kynureninase | L-kynurenine -> L-alanine + anthranilate | cytosol | - | - | -
Anthranilate synthase component 1 | L-glutamine + chorismate -> L-glutamate + anthranilate + pyruvate | cytosol | - | - | -
Phospho-2-keto-3-deoxyheptonate aldolase | phosphoenolpyruvate + D-erythrose 4-phosphate -> 2-dehydro-3-deoxy-D-arabino-heptonate 7-phosphate + phosphate | cytosol | - | - | -
Diamine transaminase | spermine + acetyl-CoA -> coenzyme A + N1-acetylspermine | cytosol | - | - | -
Polyamine oxidase | N1-acetylspermine + oxygen -> hydrogen peroxide + N1-acetylspermidine + 3-aminopropanal | cytosol | - | - | -
Catalase T | 2 hydrogen peroxide -> oxygen | cytosol | - | - | -
Aldehyde dehydrogenase [NAD(P)+] 1 | acetaldehyde + NAD(+) -> acetate + NADH | cytosol | - | - | -
Aldehyde dehydrogenase [NAD(P)+] 2 | acetaldehyde + NAD(+) -> acetate + NADH | cytosol | - | - | -
Potassium-activated aldehyde dehydrogenase, mitochondrial | NADP(+) + acetaldehyde -> NADPH + acetate | mitochondria | - | - | -
Potassium-activated aldehyde dehydrogenase, mitochondrial | acetaldehyde + NAD(+) -> acetate + NADH | mitochondria | - | - | -
Aldehyde dehydrogenase 5, mitochondrial | NADP(+) + acetaldehyde -> NADPH + acetate | mitochondria | - | - | -
Probable amidase | indole-3-acetamide -> indole-3-acetate + NH3 | cytosol | - | - | -
Probable amidase | 2-phenylacetamide -> phenylacetic acid + NH3 | cytosol | - | - | -